Identification of an important regulatory role for miR-574-3p-mediated signaling pathways (especially the EGFR/RAC1 pathway) in spinal chordoma by integrated analysis of both the miRNA-mRNA and protein-protein interaction networks data
Development and Validation of a 6-miRNA Prognostic Signature in Spinal Chordoma. Wei Huang, et al. Front Oncol. 2020;10:556902. PMC7656123, F3

Identification of an important regulatory role for miR-574-3p-mediated signaling pathways (especially the EGFR/RAC1 pathway) in spinal chordoma by integrated analysis of both the miRNA-mRNA and protein-protein interaction networks data. miRNA, microRNA.

Possible Homo sapiens genes, matched automatically to the figure's text: MKRN1, CUL2, NEDD4, ARRB1, P2RY2, SGIP1, VDR, APOB, CLTC, SMAD4, EGFR, RXRA, IRF4, HIP1, DNM1, WASL, RAC1, BCL6, CDH5, TNS1, MAPK8, NRP1, CLDN2, EPGN, ADAM10, HBEGF
